MNXR181700: aldehyde dehydrogenase [NAD(P)+]

Reaction: NADH (MNXM10) + (5Z,8Z,11Z,14Z)-eicosatetraenoate (MNXM1107770) = neoabietadienal (MNXM165010) + NAD(+) (MNXM8) + H2O (WATER)
Not balanced or not checked.
Compounds:
- NADH (MNXM10; chebi:57945), C21H27N7O14P2, charge -2, SMILES NC(=O)C1=CN([C@@H]2O[C@H](COP(=O)([O-])OP(=O)([O-])OC[C@H]3O[C@@H](N4C=NC5=C4N=CN=C5N)[C@H](O)[C@@H]3O)[C@@H](O)[C@H]2O)C=CC1
- (5Z,8Z,11Z,14Z)-eicosatetraenoate (MNXM1107770; chebi:32395), C20H31O2, charge -1, SMILES CCCCC/C=C\C/C=C\C/C=C\C/C=C\CCCC(=O)[O-]
- neoabietadienal (MNXM165010; metacycM:CPD-8711), C20H30O, charge 0, SMILES CC(C)=C1C=C2CCC3[C@](C)(CCC[C@@]3(C)C=O)[C@H]2CC1
- NAD(+) (MNXM8; chebi:57540), C21H26N7O14P2, charge -1, SMILES NC(=O)C1=CC=C[N+]([C@@H]2O[C@H](COP(=O)([O-])OP(=O)([O-])OC[C@H]3O[C@@H](N4C=NC5=C4N=CN=C5N)[C@H](O)[C@@H]3O)[C@@H](O)[C@H]2O)=C1
- H2O (WATER; mnx:WATER), H2O, charge 0, SMILES [H]O[H]
EC numbers: 1.2.1.5 (aldehyde dehydrogenase [NAD(P)(+)])

The same reaction in each source database:
- ModelSEED rxn36382 (aldehyde dehydrogenase [NAD(P)+]; ALDEHYDE-DEHYDROGENASE-NADORNOP+-RXN.c.metaexp.ARACHIDONIC_ACID_CPD-8711_NAD_NADH; ALDH; aldehyde:NAD(P)+ oxidoreductase): H2O + NAD + neoabietadienal = NADH + Arachidonate
